3-oxohexadecasphinganine (cpd40273) in ModelSEED biochemistry

formula C16H34NO2, charge 1; SMILES CCCCCCCCCCCCCC(=O)[C@@H]([NH3+])CO; InChIKey RYNAFXPWYRVRJV-HNNXBMFYSA-O

Synonyms: (2S)-1-hydroxy-3-oxohexadecan-2-aminium; 3-ketohexadecasphinganine(1+); C16 3-dehydrosphinganine(1+)

ChEBI 71007

Formed in:
- L-Serine + H+ + Myristoyl-CoA <=> CoA + CO2 + 3-oxohexadecasphinganine (rxn50417)
- NADP + Hexadecasphinganine <=> NADPH + H+ + 3-oxohexadecasphinganine (rxn50419)